Curated chemical-gene interactions, Comparative Toxicogenomics Database (part 1 of 2)
Organism: Homo sapiens

The compound results in increased expression of mRNA:
- AGFG1, AKT1S1, ANKDD1A, ANKRD44, ARHGAP15, ASAP1, ATG3, CAPRIN1, CFAP97, CLPB, CTRL, DRD5, EARS2, EIF3B, EYA3, FSD1L, GKAP1, GLRX3, GPR137C, JADE1, MOSMO, NACC2, NKAPD1, NSUN4, OR4N4, PLRG1, PROSER3, PTPN2, PTPRE, RAB11B, RANGRF, RDH10, SIKE1, SLC39A9, SMU1, SNHG4, SSR3, TAF1A, TBCA, TMX3, TRMT13, UTP15, XIAP, YIPF6, YTHDC1 (PMID 18951874)
- BCR, BLNK, BTBD10, CAV1, CDKN1C, CTSB, EIF2S3, EIF3A, EIF4B, FOXK2, GFPT1, GPM6A, HSPA2, IHH, IL6, IL6ST, IRS1, ITGB2, LPL, LST1, MECOM, NEDD4L, NRXN3, NUTF2, OSBP, PCSK5, PLD3, RCAN1, RGS16, SDS, STAT3, TCN2, TESK1, TGIF1, TPMT, TUSC3, UBQLN2, VEGFC (PMID 16083514)
- PPARG (PMID 16569937)
- TMPRSS2 (PMID 32808185)

The compound results in decreased expression of mRNA:
- ADAD1, AOC1, AZI2, BPTF, CAMK2D, CCDC181, CEP290, CLEC16A, CLEC4F, CYSLTR1, DMAC2L, EPS15, GRK3, H2AC15, HPS4, HUS1, IL6R, KIR2DL3, LETM2, LHFPL6, MEF2A, MILR1, MON1B, MZT1, NREP, PIPOX, PKHD1, PRKAA1, RASAL2, RPS15, SBSPON, SETD2, SKIC3, SPATS2L, SRR, FAABTP, TMEM63A, TRMT10A, YAP1, ZDHHC11, ZRSR2 (PMID 18951874)
- ABL2, ACTR2, ACTR3, ALDOC, CAPZA1, CD36, CTPS1, EIF1B, EIF3E, EIF5, EVI2B, GNB1, GSTM2, HADH, IGFBP5, IL13, IRF7, MUC5B, PEA15, PPP2CA, PPP3CB, PRKCA, PTP4A1, RAD9A, RIOK3, SSR1, SUPT6H, TAF7, TRAF1, UGT2B15 (PMID 16083514)
- CSF2, IFNG, IL3, IL4 (PMID 10596698)
- ACE2 (PMID 32808185)
- BCL2 (PMID 8822937)
- MYC (PMID 8416737)

The compound results in decreased activity of protein:
- ABCB11, ABCB4, ABCC2, ABCC3, ABCC4, CYP3A4, SLC10A1, SLCO1B1, SLCO1B3, SULT2A1, UGT1A3, UGT2B7 (PMID 39023798)
- CYP1A2 (PMID 11465391)
- PON1 (PMID 31581362)

The compound results in decreased expression of protein:
- CXCL8, LTF, MPO (PMID 12016098)
- BCL2 (PMID 10877050)
- CD4 (PMID 11408767)
- IL12B (PMID 15569413)
- IL13 (PMID 16083514)
- IL2RA (PMID 1709825)

The compound results in increased expression of protein:
- CGA (PMID 1693837)
- CSF3 (PMID 7540958)
- HDAC1 (PMID 12070353)
- HDAC2 (PMID 15337792)
- MYC (PMID 8822937)
- PPARG (PMID 16569937)
- SLC5A5 (PMID 19409042)

The compound binds to protein:
- CPNE1, HM13, NOMO1, PARP1, RIC3, TTLL3 (PMID 18951874)

The compound results in increased activity of protein:
- HDAC1, HDAC3 (PMID 12070353)
- CASP3 (PMID 14634331)
- LIPE (PMID 7155675)

The compound results in decreased secretion of protein:
- IL13, LTC4S (PMID 16083514)

The compound affects the expression of protein:
- NFKBIA (PMID 12065913)
- REN (PMID 7743391)

The compound results in increased stability of mRNA:
- CGA (PMID 1693837)

The compound affects the expression of mRNA:
- MYC (PMID 8822937)

The compound results in increased expression of mRNA mutant form:
- MYC (PMID 8416737)

The compound results in decreased degradation of protein:
- NFKBIA (PMID 11770011)

The compound affects the localization of protein:
- RELA (PMID 11770011)

The compound results in increased secretion of protein:
- SST (PMID 16601281)

The compound results in decreased expression of:
- TP53 (PMID 8822937)

Interactions in context:
- [Hydrogen Peroxide co-treated with the compound] results in decreased expression of ABHD11 protein (PMID 18951874)
- [Hydrogen Peroxide co-treated with the compound] results in decreased expression of ACAA1 protein (PMID 18951874)
- [Hydrogen Peroxide co-treated with the compound] results in decreased expression of ACOT7 protein (PMID 18951874)
- the compound inhibits the reaction [TGFB1 protein results in increased expression of ACTA2 protein] (PMID 16430859)
- [Hydrogen Peroxide co-treated with the compound] results in increased expression of ADAMTSL3 protein (PMID 18951874)
- [Hydrogen Peroxide co-treated with the compound] results in increased expression of AFF4 protein (PMID 18951874)
- [Hydrogen Peroxide co-treated with the compound] results in increased expression of AHCTF1 protein (PMID 18951874)
- [Hydrogen Peroxide co-treated with the compound] results in decreased expression of ALG9 protein (PMID 18951874)
- [Hydrogen Peroxide co-treated with the compound] results in increased expression of ANKRD13C protein (PMID 18951874)
- [Hydrogen Peroxide co-treated with the compound] results in decreased expression of ANKRD13C-DT protein (PMID 18951874)
- [Hydrogen Peroxide co-treated with the compound] results in increased expression of ARF1 protein (PMID 18951874)
- [Hydrogen Peroxide co-treated with the compound] results in increased expression of ARID2 protein (PMID 18951874)
- [Hydrogen Peroxide co-treated with the compound] results in increased expression of ARMC8 protein (PMID 18951874)
- [Hydrogen Peroxide co-treated with the compound] results in increased expression of ARNT protein (PMID 18951874)
- [Hydrogen Peroxide co-treated with the compound] results in decreased expression of ARSB protein (PMID 18951874)
- [Hydrogen Peroxide co-treated with the compound] results in decreased expression of ATPAF2 protein (PMID 18951874)
- [Hydrogen Peroxide co-treated with the compound] results in increased expression of ATRX protein (PMID 18951874)
- [Hydrogen Peroxide co-treated with the compound] results in decreased expression of AURKB protein (PMID 18951874)
- [Hydrogen Peroxide co-treated with the compound] results in decreased expression of AZI2 protein (PMID 18951874)
- [Hydrogen Peroxide co-treated with the compound] results in increased expression of B3GALNT2 protein (PMID 18951874)
- [Hydrogen Peroxide co-treated with the compound] results in decreased expression of B4GALT7 protein (PMID 18951874)
- [Hydrogen Peroxide co-treated with the compound] results in decreased expression of BABAM2 protein (PMID 18951874)
- [Hydrogen Peroxide co-treated with the compound] results in increased expression of BAG5 protein (PMID 18951874)
- IL4 protein inhibits the reaction [the compound results in decreased expression of BCL2 protein] (PMID 8822937)
- [the compound co-treated with Cisplatin] results in decreased expression of BCL2 protein (PMID 10891529, 15645133)
- [the compound co-treated with Gemcitabine] results in decreased expression of BCL2 protein (PMID 15645133)
- [Hydrogen Peroxide co-treated with the compound] results in decreased expression of BCL7C protein (PMID 18951874)
- [Hydrogen Peroxide co-treated with the compound] results in decreased expression of BTG3 protein (PMID 18951874)
- [Hydrogen Peroxide co-treated with the compound] results in decreased expression of C2CD5 protein (PMID 18951874)
- [Hydrogen Peroxide co-treated with the compound] results in increased expression of C3ORF20 protein (PMID 18951874)
- the compound inhibits the reaction [C5 protein modified form results in increased abundance of Superoxides] (PMID 10947063)
- the compound promotes the reaction [C5 protein modified form results in increased abundance of Superoxides] (PMID 10947063)
- [Hydrogen Peroxide co-treated with the compound] results in increased expression of CAND1 protein (PMID 18951874)
- [Hydrogen Peroxide co-treated with the compound] results in increased expression of CASP2 protein (PMID 18951874)
- [Hydrogen Peroxide co-treated with the compound] results in decreased expression of CCDC30 protein (PMID 18951874)
- [Hydrogen Peroxide co-treated with the compound] results in decreased expression of CCDC82 protein (PMID 18951874)
- [Hydrogen Peroxide co-treated with the compound] results in decreased expression of CCDC93 protein (PMID 18951874)
- [Hydrogen Peroxide co-treated with the compound] results in decreased expression of CCL2 protein (PMID 18951874)
- [the compound results in increased abundance of Cyclic AMP] which results in increased expression of CCND1 protein (PMID 21693435)
- [Hydrogen Peroxide co-treated with the compound] results in increased expression of CCSER2 protein (PMID 18951874)
- [Hydrogen Peroxide co-treated with the compound] results in decreased expression of CD33 protein (PMID 18951874)
- [Hydrogen Peroxide co-treated with the compound] results in increased expression of CDK13 protein (PMID 18951874)
- [the compound results in increased abundance of Cyclic AMP] which results in increased expression of CDKN1B protein (PMID 21693435)
- [Hydrogen Peroxide co-treated with the compound] results in decreased expression of CENPU protein (PMID 18951874)
- [Hydrogen Peroxide co-treated with the compound] results in decreased expression of CEP63 protein (PMID 18951874)
- [Hydrogen Peroxide co-treated with the compound] results in increased expression of CEPT1 protein (PMID 18951874)
- [the compound co-treated with Butyric Acid] results in increased expression of CGA mRNA (PMID 1693836)
- the compound inhibits the reaction [Butyric Acid results in decreased stability of CGA mRNA] (PMID 1693837)
- the compound promotes the reaction [Butyric Acid results in increased expression of CGA protein] (PMID 1693836, 1693837)
- [Hydrogen Peroxide co-treated with the compound] results in decreased expression of CLPB protein (PMID 18951874)
- the compound inhibits the reaction [TGFB1 protein results in increased expression of COL1A1 mRNA] (PMID 16430859)
- the compound promotes the reaction [Dexamethasone inhibits the reaction [TGFB1 protein results in increased expression of COL1A1 mRNA]] (PMID 16430859)
- [Hydrogen Peroxide co-treated with the compound] results in decreased expression of COQ4 protein (PMID 18951874)
- [Hydrogen Peroxide co-treated with the compound] results in decreased expression of COX5B protein (PMID 18951874)
- [Hydrogen Peroxide co-treated with the compound] results in decreased expression of CPM protein (PMID 18951874)
- [Hydrogen Peroxide co-treated with the compound] results in decreased expression of CRELD1 protein (PMID 18951874)
- [Hydrogen Peroxide co-treated with the compound] results in increased expression of CRTC3 protein (PMID 18951874)
- [the compound co-treated with Dexamethasone] inhibits the reaction [IL1B protein results in increased secretion of CSF2 protein] (PMID 12070353)
- the compound inhibits the reaction [CSF2 protein results in increased expression of EDN1 mRNA] (PMID 10374451)
- the compound promotes the reaction [IL1B protein results in increased secretion of CSF2 protein] (PMID 12070353)
- trichostatin A inhibits the reaction [[the compound co-treated with Dexamethasone] inhibits the reaction [IL1B protein results in increased secretion of CSF2 protein]] (PMID 12070353)
- [Hydrogen Peroxide co-treated with the compound] results in decreased expression of CSNK1E protein (PMID 18951874)
- [Dexamethasone co-treated with the compound] inhibits the reaction [Lipopolysaccharides results in increased secretion of CXCL8 protein] (PMID 15337792)
- [the compound co-treated with Dexamethasone] inhibits the reaction [Lipopolysaccharides results in increased secretion of CXCL8 protein] (PMID 12070353)
- the compound promotes the reaction [Dexamethasone inhibits the reaction [Hydrogen Peroxide promotes the reaction [IL1B protein results in increased secretion of CXCL8 protein]]] (PMID 15337792)
- the compound promotes the reaction [Dexamethasone inhibits the reaction [Lipopolysaccharides results in increased secretion of CXCL8 protein]] (PMID 15337792)
- CYP1A2 gene SNP affects the metabolism of the compound (PMID 20797314)
- CYP1A2 gene SNP affects the susceptibility to the compound (PMID 12732846)
- CYP1A2 promoter SNP affects the hydroxylation of the compound (PMID 16841220)
- CYP1A2 protein affects the metabolism of the compound (PMID 12732846, 15692829, 15948934)
- [CYP1A2 protein binds to and results in increased metabolism of Caffeine] which results in increased chemical synthesis of the compound (PMID 31132250)
- CYP1A2 protein results in increased chemical synthesis of the compound (PMID 1302044)
- CYP1A2 protein results in increased metabolism of the compound (PMID 11483122, 9701106)
- Fluvoxamine inhibits the reaction [CYP1A2 protein affects the metabolism of the compound] (PMID 9029748)
- Griseofulvin promotes the reaction [CYP1A2 protein affects the metabolism of the compound] (PMID 9029748)
- [Ofloxacin co-treated with Clarithromycin] inhibits the reaction [CYP1A2 protein results in increased metabolism of the compound] (PMID 11408986)
- zafirlukast inhibits the reaction [CYP1A2 protein results in increased metabolism of the compound] (PMID 9701106)
- CYP2E1 promoter SNP affects the hydroxylation of the compound (PMID 16841220)
- CYP2E1 protein affects the metabolism of the compound (PMID 15948934, 16841220)
- CYP2E1 protein results in increased chemical synthesis of the compound (PMID 1302044)
- [Ofloxacin co-treated with Clarithromycin] inhibits the reaction [CYP3A4 protein results in increased metabolism of the compound] (PMID 11408986)
- [Hydrogen Peroxide co-treated with the compound] results in decreased expression of DAB2 protein (PMID 18951874)
- [Hydrogen Peroxide co-treated with the compound] results in decreased expression of DACT3 protein (PMID 18951874)
- [Hydrogen Peroxide co-treated with the compound] results in increased expression of DCBLD1 protein (PMID 18951874)
- [Hydrogen Peroxide co-treated with the compound] results in increased expression of DDI2 protein (PMID 18951874)
- [Hydrogen Peroxide co-treated with the compound] results in decreased expression of DHX8 protein (PMID 18951874)
- [Hydrogen Peroxide co-treated with the compound] results in increased expression of DLG1 protein (PMID 18951874)
- [Hydrogen Peroxide co-treated with the compound] results in increased expression of DNAJC15 protein (PMID 18951874)
- [Hydrogen Peroxide co-treated with the compound] results in decreased expression of DNAJC4 protein (PMID 18951874)
- [Hydrogen Peroxide co-treated with the compound] results in increased expression of DOCK4 protein (PMID 18951874)
- [Hydrogen Peroxide co-treated with the compound] results in decreased expression of DOLK protein (PMID 18951874)
- [Hydrogen Peroxide co-treated with the compound] results in decreased expression of DRB1 protein (PMID 18951874)
- [Hydrogen Peroxide co-treated with the compound] results in decreased expression of DUSP19 protein (PMID 18951874)
- [Hydrogen Peroxide co-treated with the compound] results in increased expression of EGLN3 protein (PMID 18951874)
- [Hydrogen Peroxide co-treated with the compound] results in decreased expression of ELP6 protein (PMID 18951874)
- [Hydrogen Peroxide co-treated with the compound] results in increased expression of EMC3 protein (PMID 18951874)
- [Hydrogen Peroxide co-treated with the compound] results in increased expression of ENTPD5 protein (PMID 18951874)
- [Hydrogen Peroxide co-treated with the compound] results in decreased expression of EPG5 protein (PMID 18951874)
- [Hydrogen Peroxide co-treated with the compound] results in decreased expression of EPS8L1 protein (PMID 18951874)
- [Hydrogen Peroxide co-treated with the compound] results in increased expression of ERCC5 protein (PMID 18951874)
- [Hydrogen Peroxide co-treated with the compound] results in increased expression of ERF protein (PMID 18951874)
- [Hydrogen Peroxide co-treated with the compound] results in increased expression of ERGIC1 protein (PMID 18951874)
- [Hydrogen Peroxide co-treated with the compound] results in increased expression of ERLIN1 protein (PMID 18951874)
- [Hydrogen Peroxide co-treated with the compound] results in increased expression of ERLIN2 protein (PMID 18951874)
- [Hydrogen Peroxide co-treated with the compound] results in increased expression of EXOSC3 protein (PMID 18951874)
- [Hydrogen Peroxide co-treated with the compound] results in decreased expression of EXOSC4 protein (PMID 18951874)
- [Hydrogen Peroxide co-treated with the compound] results in decreased expression of FADS3 protein (PMID 18951874)
- [Hydrogen Peroxide co-treated with the compound] results in increased expression of FAM171B protein (PMID 18951874)
- [Hydrogen Peroxide co-treated with the compound] results in increased expression of FAM222B protein (PMID 18951874)
- [Hydrogen Peroxide co-treated with the compound] results in decreased expression of FBXO8 protein (PMID 18951874)
- [Hydrogen Peroxide co-treated with the compound] results in increased expression of FCHSD2 protein (PMID 18951874)
- [Hydrogen Peroxide co-treated with the compound] results in decreased expression of FDXR protein (PMID 18951874)
- [Hydrogen Peroxide co-treated with the compound] results in decreased expression of FHL3 protein (PMID 18951874)
- [Hydrogen Peroxide co-treated with the compound] results in decreased expression of FIBP protein (PMID 18951874)
- [Hydrogen Peroxide co-treated with the compound] results in increased expression of FIP1L1 protein (PMID 18951874)
- [Hydrogen Peroxide co-treated with the compound] results in increased expression of FITM2 protein (PMID 18951874)
- [Hydrogen Peroxide co-treated with the compound] results in decreased expression of FLOT2 protein (PMID 18951874)
- [Hydrogen Peroxide co-treated with the compound] results in increased expression of FNBP4 protein (PMID 18951874)
- [Hydrogen Peroxide co-treated with the compound] results in increased expression of FNTB protein (PMID 18951874)
- [Hydrogen Peroxide co-treated with the compound] results in decreased expression of FOLR1 protein (PMID 18951874)
- [Hydrogen Peroxide co-treated with the compound] results in increased expression of FOXF2 protein (PMID 18951874)
- [Hydrogen Peroxide co-treated with the compound] results in increased expression of GABARAPL1 protein (PMID 18951874)
- [Hydrogen Peroxide co-treated with the compound] results in increased expression of GABRR2 protein (PMID 18951874)
- [Hydrogen Peroxide co-treated with the compound] results in decreased expression of GDF15 protein (PMID 18951874)
- [Hydrogen Peroxide co-treated with the compound] results in decreased expression of GGPS1 protein (PMID 18951874)
- [Hydrogen Peroxide co-treated with the compound] results in increased expression of GLS protein (PMID 18951874)
- [Hydrogen Peroxide co-treated with the compound] results in increased expression of GNB1 protein (PMID 18951874)
- [Hydrogen Peroxide co-treated with the compound] results in increased expression of GPATCH8 protein (PMID 18951874)
- [Hydrogen Peroxide co-treated with the compound] results in increased expression of GRK3 protein (PMID 18951874)
- [Hydrogen Peroxide co-treated with the compound] results in increased expression of GRM6 protein (PMID 18951874)
- [Hydrogen Peroxide co-treated with the compound] results in decreased expression of H2AC18 protein (PMID 18951874)
- [Hydrogen Peroxide co-treated with the compound] results in increased expression of H3C6 protein (PMID 18951874)
- the compound inhibits the reaction [Hydrogen Peroxide inhibits the reaction [Budesonide inhibits the reaction [IL1B protein results in increased acetylation of H4C16 protein]]] (PMID 18951874)
- [Hydrogen Peroxide co-treated with the compound] results in decreased expression of HELQ protein (PMID 18951874)
- [Hydrogen Peroxide co-treated with the compound] results in decreased expression of HEMK1 protein (PMID 18951874)
- [Hydrogen Peroxide co-treated with the compound] results in increased expression of HINT1 protein (PMID 18951874)
- [Hydrogen Peroxide co-treated with the compound] results in decreased expression of HNRNPH3 protein (PMID 18951874)
- [Hydrogen Peroxide co-treated with the compound] results in decreased expression of HSD17B14 protein (PMID 18951874)
- [Hydrogen Peroxide co-treated with the compound] results in decreased expression of HTRA2 protein (PMID 18951874)
- [Hydrogen Peroxide co-treated with the compound] results in decreased expression of ICAM4 protein (PMID 18951874)
- [Hydrogen Peroxide co-treated with the compound] results in decreased expression of ICE2 protein (PMID 18951874)
- [Hydrogen Peroxide co-treated with the compound] results in decreased expression of IDUA protein (PMID 18951874)
- [Hydrogen Peroxide co-treated with the compound] results in decreased expression of IER2 protein (PMID 18951874)
- IFNA1 protein results in decreased metabolism of the compound (PMID 9114909)
- [Hydrogen Peroxide co-treated with the compound] results in increased expression of IFT122 protein (PMID 18951874)
- [Hydrogen Peroxide co-treated with the compound] results in decreased expression of IFT57 protein (PMID 18951874)
- [Hydrogen Peroxide co-treated with the compound] results in decreased expression of IFT88 protein (PMID 18951874)
- [Hydrogen Peroxide co-treated with the compound] results in increased expression of IKBIP protein (PMID 18951874)
- the compound results in decreased expression of [IL12A protein binds to IL12B protein] (PMID 15569413)
- the compound inhibits the reaction [Hydrogen Peroxide inhibits the reaction [Dexamethasone inhibits the reaction [TNF protein results in increased secretion of IL18 protein]]] (PMID 18951874)
- the compound inhibits the reaction [Tobacco Smoke Pollution inhibits the reaction [Dexamethasone inhibits the reaction [TNF protein results in increased secretion of IL18 protein]]] (PMID 18951874)
- IL4 protein inhibits the reaction [[the compound co-treated with Chlorambucil] results in increased expression of MYC protein] (PMID 8822937)
- IL4 protein inhibits the reaction [[the compound co-treated with Chlorambucil] results in increased expression of TP53] (PMID 8822937)
- [Albuterol co-treated with the compound] inhibits the reaction [Lipopolysaccharides results in increased secretion of IL6 protein] (PMID 20388727)
- [Bucladesine co-treated with the compound] inhibits the reaction [Lipopolysaccharides results in increased secretion of IL6 protein] (PMID 20388727)
- [Dinoprostone co-treated with the compound] inhibits the reaction [Lipopolysaccharides results in increased secretion of IL6 protein] (PMID 20388727)
- [the compound co-treated with Albuterol] inhibits the reaction [Lipopolysaccharides results in increased expression of IL6 mRNA] (PMID 20388727)
- the compound inhibits the reaction [Lipopolysaccharides results in increased expression of IL6 mRNA] (PMID 20388727)
- the compound inhibits the reaction [Lipopolysaccharides results in increased secretion of IL6 protein] (PMID 20388727)
- the compound inhibits the reaction [TNF protein results in increased expression of IL6 protein] (PMID 11770011)
- [Hydrogen Peroxide co-treated with the compound] results in decreased expression of ILK protein (PMID 18951874)
- [Hydrogen Peroxide co-treated with the compound] results in decreased expression of INIP protein (PMID 18951874)
- [Hydrogen Peroxide co-treated with the compound] results in decreased expression of ITFG1 protein (PMID 18951874)
- Isoproterenol promotes the reaction [the compound inhibits the reaction [Platelet Activating Factor results in increased expression of ITGAM protein]] (PMID 9762784)
- the compound inhibits the reaction [Platelet Activating Factor results in increased expression of ITGAM protein] (PMID 9762784)
- [Hydrogen Peroxide co-treated with the compound] results in increased expression of ITM2B protein (PMID 18951874)
- [Hydrogen Peroxide co-treated with the compound] results in increased expression of JAK1 protein (PMID 18951874)
- [Hydrogen Peroxide co-treated with the compound] results in decreased expression of KCNC3 protein (PMID 18951874)
- [Hydrogen Peroxide co-treated with the compound] results in increased expression of KCNMB4 protein (PMID 18951874)
- [Hydrogen Peroxide co-treated with the compound] results in increased expression of KDM4B protein (PMID 18951874)
- [Hydrogen Peroxide co-treated with the compound] results in increased expression of KDM6B protein (PMID 18951874)
- [Hydrogen Peroxide co-treated with the compound] results in increased expression of KIF1B protein (PMID 18951874)
- [Hydrogen Peroxide co-treated with the compound] results in increased expression of KIN protein (PMID 18951874)
- [Hydrogen Peroxide co-treated with the compound] results in decreased expression of KLHL7 protein (PMID 18951874)
- [Hydrogen Peroxide co-treated with the compound] results in decreased expression of LAMC1 protein (PMID 18951874)
- [Hydrogen Peroxide co-treated with the compound] results in increased expression of LHFPL6 protein (PMID 18951874)
- [Hydrogen Peroxide co-treated with the compound] results in increased expression of LIMK1 protein (PMID 18951874)
- the compound inhibits the reaction [Epinephrine results in increased activity of LIPE protein] (PMID 7155675)
- [Hydrogen Peroxide co-treated with the compound] results in decreased expression of LRRC23 protein (PMID 18951874)
- [Hydrogen Peroxide co-treated with the compound] results in decreased expression of LSM8 protein (PMID 18951874)
- [Hydrogen Peroxide co-treated with the compound] results in increased expression of LTAP1 protein (PMID 18951874)
- [Hydrogen Peroxide co-treated with the compound] results in increased expression of LTB protein (PMID 18951874)
- [Hydrogen Peroxide co-treated with the compound] results in increased expression of LYPLAL1 protein (PMID 18951874)
- [Hydrogen Peroxide co-treated with the compound] results in increased expression of MAPK1IP1L protein (PMID 18951874)
- [Hydrogen Peroxide co-treated with the compound] results in decreased expression of MAPK7 protein (PMID 18951874)
- [Hydrogen Peroxide co-treated with the compound] results in increased expression of MDH1 protein (PMID 18951874)
- [Hydrogen Peroxide co-treated with the compound] results in increased expression of MED13L protein (PMID 18951874)
- [Hydrogen Peroxide co-treated with the compound] results in decreased expression of MED16 protein (PMID 18951874)
- [Hydrogen Peroxide co-treated with the compound] results in increased expression of METTL15 protein (PMID 18951874)

Compound: Theophylline (MeSH D013806)
